Heterotrimeric GTP-binding protein coupled receptor signaling pathway (through G alpha i, adenylate cyclase and cAMP) ( GPCR signaling (G alpha i) ) (part 7 of 13)
Source: INOH, through Pathway Commons. Organism: Homo sapiens.
The pairs below are inferred automatically from reactions and complexes. Any citations are for those, not for the pair itself. Where INOH names a whole class, such as kinases, every member is listed, tested or not.

Binary relations derived from the pathway's reactions:
- Found in complexes with one another: EDN2, FZD2 [PMID 14734786].
- Found in complexes with one another: EDN3, FZD2 [PMID 14734786].
- Found in complexes with one another: EGF, FZD2 [PMID 14734786].
- Found in complexes with one another: EPO, FZD2 [PMID 14734786].
- Found in complexes with one another: EREG, FZD2 [PMID 14734786].
- Found in complexes with one another: FASLG, FZD2 [PMID 14734786].
- Found in complexes with one another: FGF1, FZD2 [PMID 14734786].
- Found in complexes with one another: FGF10, FZD2 [PMID 14734786].
- Found in complexes with one another: FGF11, FZD2 [PMID 14734786].
- Found in complexes with one another: FGF13, FZD2 [PMID 14734786].
- Found in complexes with one another: FGF14, FZD2 [PMID 14734786].
- Found in complexes with one another: FGF16, FZD2 [PMID 14734786].
- Found in complexes with one another: FGF17, FZD2 [PMID 14734786].
- Found in complexes with one another: FGF18, FZD2 [PMID 14734786].
- Found in complexes with one another: FGF19, FZD2 [PMID 14734786].
- Found in complexes with one another: FGF2, FZD2 [PMID 14734786].
- Found in complexes with one another: FGF20, FZD2 [PMID 14734786].
- Found in complexes with one another: FGF21, FZD2 [PMID 14734786].
- Found in complexes with one another: FGF22, FZD2 [PMID 14734786].
- Found in complexes with one another: FGF23, FZD2 [PMID 14734786].
- Found in complexes with one another: FGF3, FZD2 [PMID 14734786].
- Found in complexes with one another: FGF4, FZD2 [PMID 14734786].
- Found in complexes with one another: FGF5, FZD2 [PMID 14734786].
- Found in complexes with one another: FGF6, FZD2 [PMID 14734786].
- Found in complexes with one another: FGF7, FZD2 [PMID 14734786].
- Found in complexes with one another: FGF8, FZD2 [PMID 14734786].
- Found in complexes with one another: FGF9, FZD2 [PMID 14734786].
- Found in complexes with one another: FSHB, FZD2 [PMID 14734786].
- Found in complexes with one another: FZD2, GAL [PMID 14734786].
- Found in complexes with one another: FZD2, GAST [PMID 14734786].
- Found in complexes with one another: FZD2, GCG [PMID 14734786].
- Found in complexes with one another: FZD2, GDF10 [PMID 14734786].
- Found in complexes with one another: FZD2, GDF11 [PMID 14734786].
- Found in complexes with one another: FZD2, GDF2 [PMID 14734786].
- Found in complexes with one another: FZD2, GDF3 [PMID 14734786].
- Found in complexes with one another: FZD2, GDF5 [PMID 14734786].
- Found in complexes with one another: FZD2, GDF6 [PMID 14734786].
- Found in complexes with one another: FZD2, GDF7 [PMID 14734786].
- Found in complexes with one another: FZD2, GDF9 [PMID 14734786].
- Found in complexes with one another: FZD2, GDNF [PMID 14734786].
- Found in complexes with one another: FZD2, GH1 [PMID 14734786].
- Found in complexes with one another: FZD2, GHRH [PMID 14734786].
- Found in complexes with one another: FZD2, GIP [PMID 14734786].
- Found in complexes with one another: FZD2, GNRH1 [PMID 14734786].
- Found in complexes with one another: FZD2, GRP [PMID 14734786].
- Found in complexes with one another: FZD2, HBEGF [PMID 14734786].
- Found in complexes with one another: FZD2, HGF [PMID 14734786].
- Found in complexes with one another: FZD2, IFNA1 [PMID 14734786].
- Found in complexes with one another: FZD2, IFNA10 [PMID 14734786].
- Found in complexes with one another: FZD2, IFNA13 [PMID 14734786].
- Found in complexes with one another: FZD2, IFNA14 [PMID 14734786].
- Found in complexes with one another: FZD2, IFNA16 [PMID 14734786].
- Found in complexes with one another: FZD2, IFNA17 [PMID 14734786].
- Found in complexes with one another: FZD2, IFNA2 [PMID 14734786].
- Found in complexes with one another: FZD2, IFNA21 [PMID 14734786].
- Found in complexes with one another: FZD2, IFNA4 [PMID 14734786].
- Found in complexes with one another: FZD2, IFNA5 [PMID 14734786].
- Found in complexes with one another: FZD2, IFNA6 [PMID 14734786].
- Found in complexes with one another: FZD2, IFNA7 [PMID 14734786].
- Found in complexes with one another: FZD2, IFNA8 [PMID 14734786].
- Found in complexes with one another: FZD2, IFNB1 [PMID 14734786].
- Found in complexes with one another: FZD2, IFNG [PMID 14734786].
- Found in complexes with one another: FZD2, IFNW1 [PMID 14734786].
- Found in complexes with one another: FZD2, IGF1 [PMID 14734786].
- Found in complexes with one another: FZD2, IGF2 [PMID 14734786].
- Found in complexes with one another: FZD2, IHH [PMID 14734786].
- Found in complexes with one another: FZD2, IL10 [PMID 14734786].
- Found in complexes with one another: FZD2, IL11 [PMID 14734786].
- Found in complexes with one another: FZD2, IL12A [PMID 14734786].
- Found in complexes with one another: FZD2, IL12B [PMID 14734786].
- Found in complexes with one another: FZD2, IL13 [PMID 14734786].
- Found in complexes with one another: FZD2, IL15 [PMID 14734786].
- Found in complexes with one another: FZD2, IL16 [PMID 14734786].
- Found in complexes with one another: FZD2, IL17A [PMID 14734786].
- Found in complexes with one another: FZD2, IL18 [PMID 14734786].
- Found in complexes with one another: FZD2, IL1A [PMID 14734786].
- Found in complexes with one another: FZD2, IL1B [PMID 14734786].
- Found in complexes with one another: FZD2, IL3 [PMID 14734786].
- Found in complexes with one another: FZD2, IL4 [PMID 14734786].
- Found in complexes with one another: FZD2, IL5 [PMID 14734786].
- Found in complexes with one another: FZD2, IL6 [PMID 14734786].
- Found in complexes with one another: FZD2, IL7 [PMID 14734786].
- Found in complexes with one another: FZD2, IL9 [PMID 14734786].
- Found in complexes with one another: FZD2, INHA [PMID 14734786].
- Found in complexes with one another: FZD2, INHBA [PMID 14734786].
- Found in complexes with one another: FZD2, INHBB [PMID 14734786].
- Found in complexes with one another: FZD2, INHBC [PMID 14734786].
- Found in complexes with one another: FZD2, INHBE [PMID 14734786].
- Found in complexes with one another: FZD2, INS [PMID 14734786].
- Found in complexes with one another: FZD2, JAG1 [PMID 14734786].
- Found in complexes with one another: FZD2, JAG2 [PMID 14734786].
- Found in complexes with one another: FZD2, KITLG [PMID 14734786].
- Found in complexes with one another: FZD2, KNG1 [PMID 14734786].
- Found in complexes with one another: FZD2, LEP [PMID 14734786].
- Found in complexes with one another: FZD2, LHB [PMID 14734786].
- Found in complexes with one another: FZD2, LIF [PMID 14734786].
- Found in complexes with one another: FZD2, LTA [PMID 14734786].
- Found in complexes with one another: FZD2, MLN [PMID 14734786].
- Found in complexes with one another: FZD2, MSTN [PMID 14734786].
- Found in complexes with one another: FZD2, NDP [PMID 14734786].
- Found in complexes with one another: FZD2, NGF [PMID 14734786].
- Found in complexes with one another: FZD2, NODAL [PMID 14734786].
- Found in complexes with one another: FZD2, NPPA [PMID 14734786].
- Found in complexes with one another: FZD2, NPY [PMID 14734786].
- Found in complexes with one another: FZD2, NRG1 [PMID 14734786].
- Found in complexes with one another: FZD2, NRG2 [PMID 14734786].
- Found in complexes with one another: FZD2, NRG3 [PMID 14734786].
- Found in complexes with one another: FZD2, NRG4 [PMID 14734786].
- Found in complexes with one another: FZD2, NTF3 [PMID 14734786].
- Found in complexes with one another: FZD2, NTF4 [PMID 14734786].
- Found in complexes with one another: FZD2, OXT [PMID 14734786].
- Found in complexes with one another: FZD2, PDGFA [PMID 14734786].
- Found in complexes with one another: FZD2, PDGFB [PMID 14734786].
- Found in complexes with one another: FZD2, POMC [PMID 14734786].
- Found in complexes with one another: FZD2, PPY [PMID 14734786].
- Found in complexes with one another: FZD2, PRL [PMID 14734786].
- Found in complexes with one another: FZD2, PRLH [PMID 14734786].
- Found in complexes with one another: FZD2, PYY [PMID 14734786].
- Found in complexes with one another: FZD2, SCT [PMID 14734786].
- Found in complexes with one another: FZD2, SHH [PMID 14734786].
- Found in complexes with one another: FZD2, SST [PMID 14734786].
- Found in complexes with one another: FZD2, TAC1 [PMID 14734786].
- Found in complexes with one another: FZD2, TAC3 [PMID 14734786].
- Found in complexes with one another: FZD2, TGFA [PMID 14734786].
- Found in complexes with one another: FZD2, TGFB1 [PMID 14734786].
- Found in complexes with one another: FZD2, TGFB2 [PMID 14734786].
- Found in complexes with one another: FZD2, TGFB3 [PMID 14734786].
- Found in complexes with one another: FZD2, THPO [PMID 14734786].
- Found in complexes with one another: FZD2, TNF [PMID 14734786].
- Found in complexes with one another: FZD2, TNFSF10 [PMID 14734786].
- Found in complexes with one another: FZD2, TRH [PMID 14734786].
- Found in complexes with one another: FZD2, TSHB [PMID 14734786].
- Found in complexes with one another: FZD2, TXLNA [PMID 14734786].
- Found in complexes with one another: FZD2, VEGFA [PMID 14734786].
- Found in complexes with one another: FZD2, VEGFB [PMID 14734786].
- Found in complexes with one another: FZD2, VEGFC [PMID 14734786].
- Found in complexes with one another: FZD2, VEGFD [PMID 14734786].
- Found in complexes with one another: FZD2, VIP [PMID 14734786].
- Found in complexes with one another: FZD2, WNT1 [PMID 14734786].
- Found in complexes with one another: FZD2, WNT10A [PMID 14734786].
- Found in complexes with one another: FZD2, WNT10B [PMID 14734786].
- Found in complexes with one another: FZD2, WNT11 [PMID 14734786].
- Found in complexes with one another: FZD2, WNT16 [PMID 14734786].
- Found in complexes with one another: FZD2, WNT2 [PMID 14734786].
- Found in complexes with one another: FZD2, WNT2B [PMID 14734786].
- Found in complexes with one another: FZD2, WNT3 [PMID 14734786].
- Found in complexes with one another: FZD2, WNT3A [PMID 14734786].
- Found in complexes with one another: FZD2, WNT4 [PMID 14734786].
- Found in complexes with one another: FZD2, WNT5A [PMID 14734786].
- Found in complexes with one another: FZD2, WNT5B [PMID 14734786].
- Found in complexes with one another: FZD2, WNT6 [PMID 14734786].
- Found in complexes with one another: FZD2, WNT7A [PMID 14734786].
- Found in complexes with one another: FZD2, WNT7B [PMID 14734786].
- Found in complexes with one another: FZD2, WNT8A [PMID 14734786].
- Found in complexes with one another: FZD2, WNT8B [PMID 14734786].
- Found in complexes with one another: FZD2, WNT9A [PMID 14734786].
- Found in complexes with one another: FZD2, WNT9B [PMID 14734786].
- Found in complexes with one another: FZD3, GNAI1, GNB3, GNGT2 [PMID 14734786].
- Found in complexes with one another: FZD3, GNAI2, GNB5 [PMID 14734786].
- Found in complexes with one another: AGT, FZD3 [PMID 14734786].
- Found in complexes with one another: AREG, FZD3 [PMID 14734786].
- Found in complexes with one another: AVP, FZD3 [PMID 14734786].
- Found in complexes with one another: BDNF, FZD3 [PMID 14734786].
- Found in complexes with one another: BMP10, FZD3 [PMID 14734786].
- Found in complexes with one another: BMP15, FZD3 [PMID 14734786].
- Found in complexes with one another: BMP2, FZD3 [PMID 14734786].
- Found in complexes with one another: BMP3, FZD3 [PMID 14734786].
- Found in complexes with one another: BMP4, FZD3 [PMID 14734786].
- Found in complexes with one another: BMP5, FZD3 [PMID 14734786].
- Found in complexes with one another: BMP6, FZD3 [PMID 14734786].
- Found in complexes with one another: BMP7, FZD3 [PMID 14734786].
- Found in complexes with one another: BMP8B, FZD3 [PMID 14734786].
- Found in complexes with one another: BTC, FZD3 [PMID 14734786].
- Found in complexes with one another: CALCA, FZD3 [PMID 14734786].
- Found in complexes with one another: CALCB, FZD3 [PMID 14734786].
- Found in complexes with one another: CCK, FZD3 [PMID 14734786].
- Found in complexes with one another: CD40LG, FZD3 [PMID 14734786].
- Found in complexes with one another: CD80, FZD3 [PMID 14734786].
- Found in complexes with one another: CD86, FZD3 [PMID 14734786].
- Found in complexes with one another: CGA, FZD3 [PMID 14734786].
- Found in complexes with one another: CRH, FZD3 [PMID 14734786].
- Found in complexes with one another: CSF2, FZD3 [PMID 14734786].
- Found in complexes with one another: CSF3, FZD3 [PMID 14734786].
- Found in complexes with one another: CXCL8, FZD3 [PMID 14734786].
- Found in complexes with one another: DBI, FZD3 [PMID 14734786].
- Found in complexes with one another: DHH, FZD3 [PMID 14734786].
- Found in complexes with one another: DLL1, FZD3 [PMID 14734786].
- Found in complexes with one another: DLL3, FZD3 [PMID 14734786].
- Found in complexes with one another: DLL4, FZD3 [PMID 14734786].
- Found in complexes with one another: EDN1, FZD3 [PMID 14734786].
- Found in complexes with one another: EDN2, FZD3 [PMID 14734786].
- Found in complexes with one another: EDN3, FZD3 [PMID 14734786].
- Found in complexes with one another: EGF, FZD3 [PMID 14734786].
- Found in complexes with one another: EPO, FZD3 [PMID 14734786].
- Found in complexes with one another: EREG, FZD3 [PMID 14734786].
- Found in complexes with one another: FASLG, FZD3 [PMID 14734786].
- Found in complexes with one another: FGF1, FZD3 [PMID 14734786].
- Found in complexes with one another: FGF10, FZD3 [PMID 14734786].
- Found in complexes with one another: FGF11, FZD3 [PMID 14734786].
- Found in complexes with one another: FGF13, FZD3 [PMID 14734786].
- Found in complexes with one another: FGF14, FZD3 [PMID 14734786].
- Found in complexes with one another: FGF16, FZD3 [PMID 14734786].
- Found in complexes with one another: FGF17, FZD3 [PMID 14734786].
- Found in complexes with one another: FGF18, FZD3 [PMID 14734786].
- Found in complexes with one another: FGF19, FZD3 [PMID 14734786].
- Found in complexes with one another: FGF2, FZD3 [PMID 14734786].
- Found in complexes with one another: FGF20, FZD3 [PMID 14734786].
- Found in complexes with one another: FGF21, FZD3 [PMID 14734786].
- Found in complexes with one another: FGF22, FZD3 [PMID 14734786].
- Found in complexes with one another: FGF23, FZD3 [PMID 14734786].
- Found in complexes with one another: FGF3, FZD3 [PMID 14734786].
- Found in complexes with one another: FGF4, FZD3 [PMID 14734786].
- Found in complexes with one another: FGF5, FZD3 [PMID 14734786].
- Found in complexes with one another: FGF6, FZD3 [PMID 14734786].
- Found in complexes with one another: FGF7, FZD3 [PMID 14734786].
- Found in complexes with one another: FGF8, FZD3 [PMID 14734786].
- Found in complexes with one another: FGF9, FZD3 [PMID 14734786].
- Found in complexes with one another: FSHB, FZD3 [PMID 14734786].
- Found in complexes with one another: FZD3, GAL [PMID 14734786].
- Found in complexes with one another: FZD3, GAST [PMID 14734786].
- Found in complexes with one another: FZD3, GCG [PMID 14734786].
- Found in complexes with one another: FZD3, GDF10 [PMID 14734786].
- Found in complexes with one another: FZD3, GDF11 [PMID 14734786].
- Found in complexes with one another: FZD3, GDF2 [PMID 14734786].
- Found in complexes with one another: FZD3, GDF3 [PMID 14734786].
- Found in complexes with one another: FZD3, GDF5 [PMID 14734786].
- Found in complexes with one another: FZD3, GDF6 [PMID 14734786].
- Found in complexes with one another: FZD3, GDF7 [PMID 14734786].
- Found in complexes with one another: FZD3, GDF9 [PMID 14734786].
- Found in complexes with one another: FZD3, GDNF [PMID 14734786].
- Found in complexes with one another: FZD3, GH1 [PMID 14734786].
- Found in complexes with one another: FZD3, GHRH [PMID 14734786].
- Found in complexes with one another: FZD3, GIP [PMID 14734786].
- Found in complexes with one another: FZD3, GNRH1 [PMID 14734786].
- Found in complexes with one another: FZD3, GRP [PMID 14734786].
- Found in complexes with one another: FZD3, HBEGF [PMID 14734786].
- Found in complexes with one another: FZD3, HGF [PMID 14734786].
- Found in complexes with one another: FZD3, IFNA1 [PMID 14734786].
- Found in complexes with one another: FZD3, IFNA10 [PMID 14734786].
- Found in complexes with one another: FZD3, IFNA13 [PMID 14734786].
- Found in complexes with one another: FZD3, IFNA14 [PMID 14734786].
- Found in complexes with one another: FZD3, IFNA16 [PMID 14734786].
- Found in complexes with one another: FZD3, IFNA17 [PMID 14734786].
- Found in complexes with one another: FZD3, IFNA2 [PMID 14734786].
- Found in complexes with one another: FZD3, IFNA21 [PMID 14734786].
- Found in complexes with one another: FZD3, IFNA4 [PMID 14734786].
- Found in complexes with one another: FZD3, IFNA5 [PMID 14734786].
- Found in complexes with one another: FZD3, IFNA6 [PMID 14734786].
- Found in complexes with one another: FZD3, IFNA7 [PMID 14734786].
- Found in complexes with one another: FZD3, IFNA8 [PMID 14734786].
- Found in complexes with one another: FZD3, IFNB1 [PMID 14734786].
- Found in complexes with one another: FZD3, IFNG [PMID 14734786].
- Found in complexes with one another: FZD3, IFNW1 [PMID 14734786].
- Found in complexes with one another: FZD3, IGF1 [PMID 14734786].
- Found in complexes with one another: FZD3, IGF2 [PMID 14734786].
- Found in complexes with one another: FZD3, IHH [PMID 14734786].
- Found in complexes with one another: FZD3, IL10 [PMID 14734786].
- Found in complexes with one another: FZD3, IL11 [PMID 14734786].
- Found in complexes with one another: FZD3, IL12A [PMID 14734786].
- Found in complexes with one another: FZD3, IL12B [PMID 14734786].
- Found in complexes with one another: FZD3, IL13 [PMID 14734786].
- Found in complexes with one another: FZD3, IL15 [PMID 14734786].
- Found in complexes with one another: FZD3, IL16 [PMID 14734786].
- Found in complexes with one another: FZD3, IL17A [PMID 14734786].
- Found in complexes with one another: FZD3, IL18 [PMID 14734786].
- Found in complexes with one another: FZD3, IL1A [PMID 14734786].
- Found in complexes with one another: FZD3, IL1B [PMID 14734786].
- Found in complexes with one another: FZD3, IL3 [PMID 14734786].
- Found in complexes with one another: FZD3, IL4 [PMID 14734786].
- Found in complexes with one another: FZD3, IL5 [PMID 14734786].
- Found in complexes with one another: FZD3, IL6 [PMID 14734786].
- Found in complexes with one another: FZD3, IL7 [PMID 14734786].
- Found in complexes with one another: FZD3, IL9 [PMID 14734786].
- Found in complexes with one another: FZD3, INHA [PMID 14734786].
- Found in complexes with one another: FZD3, INHBA [PMID 14734786].
- Found in complexes with one another: FZD3, INHBB [PMID 14734786].
- Found in complexes with one another: FZD3, INHBC [PMID 14734786].
- Found in complexes with one another: FZD3, INHBE [PMID 14734786].
- Found in complexes with one another: FZD3, INS [PMID 14734786].
- Found in complexes with one another: FZD3, JAG1 [PMID 14734786].
- Found in complexes with one another: FZD3, JAG2 [PMID 14734786].
- Found in complexes with one another: FZD3, KITLG [PMID 14734786].
- Found in complexes with one another: FZD3, KNG1 [PMID 14734786].
- Found in complexes with one another: FZD3, LEP [PMID 14734786].
- Found in complexes with one another: FZD3, LHB [PMID 14734786].
- Found in complexes with one another: FZD3, LIF [PMID 14734786].
- Found in complexes with one another: FZD3, LTA [PMID 14734786].
- Found in complexes with one another: FZD3, MLN [PMID 14734786].
- Found in complexes with one another: FZD3, MSTN [PMID 14734786].
- Found in complexes with one another: FZD3, NDP [PMID 14734786].
- Found in complexes with one another: FZD3, NGF [PMID 14734786].
- Found in complexes with one another: FZD3, NODAL [PMID 14734786].
- Found in complexes with one another: FZD3, NPPA [PMID 14734786].
- Found in complexes with one another: FZD3, NPY [PMID 14734786].
- Found in complexes with one another: FZD3, NRG1 [PMID 14734786].
- Found in complexes with one another: FZD3, NRG2 [PMID 14734786].
- Found in complexes with one another: FZD3, NRG3 [PMID 14734786].
- Found in complexes with one another: FZD3, NRG4 [PMID 14734786].
- Found in complexes with one another: FZD3, NTF3 [PMID 14734786].
- Found in complexes with one another: FZD3, NTF4 [PMID 14734786].
- Found in complexes with one another: FZD3, OXT [PMID 14734786].
- Found in complexes with one another: FZD3, PDGFA [PMID 14734786].
- Found in complexes with one another: FZD3, PDGFB [PMID 14734786].
- Found in complexes with one another: FZD3, POMC [PMID 14734786].
- Found in complexes with one another: FZD3, PPY [PMID 14734786].
- Found in complexes with one another: FZD3, PRL [PMID 14734786].
- Found in complexes with one another: FZD3, PRLH [PMID 14734786].
- Found in complexes with one another: FZD3, PYY [PMID 14734786].
- Found in complexes with one another: FZD3, SCT [PMID 14734786].
- Found in complexes with one another: FZD3, SHH [PMID 14734786].
- Found in complexes with one another: FZD3, SST [PMID 14734786].
- Found in complexes with one another: FZD3, TAC1 [PMID 14734786].
- Found in complexes with one another: FZD3, TAC3 [PMID 14734786].
- Found in complexes with one another: FZD3, TGFA [PMID 14734786].
- Found in complexes with one another: FZD3, TGFB1 [PMID 14734786].
- Found in complexes with one another: FZD3, TGFB2 [PMID 14734786].
- Found in complexes with one another: FZD3, TGFB3 [PMID 14734786].
- Found in complexes with one another: FZD3, THPO [PMID 14734786].
- Found in complexes with one another: FZD3, TNF [PMID 14734786].
- Found in complexes with one another: FZD3, TNFSF10 [PMID 14734786].
- Found in complexes with one another: FZD3, TRH [PMID 14734786].
- Found in complexes with one another: FZD3, TSHB [PMID 14734786].
- Found in complexes with one another: FZD3, TXLNA [PMID 14734786].
- Found in complexes with one another: FZD3, VEGFA [PMID 14734786].
- Found in complexes with one another: FZD3, VEGFB [PMID 14734786].
- Found in complexes with one another: FZD3, VEGFC [PMID 14734786].
- Found in complexes with one another: FZD3, VEGFD [PMID 14734786].
- Found in complexes with one another: FZD3, VIP [PMID 14734786].
- Found in complexes with one another: FZD3, WNT1 [PMID 14734786].
- Found in complexes with one another: FZD3, WNT10A [PMID 14734786].
- Found in complexes with one another: FZD3, WNT10B [PMID 14734786].
- Found in complexes with one another: FZD3, WNT11 [PMID 14734786].
- Found in complexes with one another: FZD3, WNT16 [PMID 14734786].
- Found in complexes with one another: FZD3, WNT2 [PMID 14734786].
- Found in complexes with one another: FZD3, WNT2B [PMID 14734786].
- Found in complexes with one another: FZD3, WNT3 [PMID 14734786].
- Found in complexes with one another: FZD3, WNT3A [PMID 14734786].
- Found in complexes with one another: FZD3, WNT4 [PMID 14734786].
- Found in complexes with one another: FZD3, WNT5A [PMID 14734786].
- Found in complexes with one another: FZD3, WNT5B [PMID 14734786].
- Found in complexes with one another: FZD3, WNT6 [PMID 14734786].
- Found in complexes with one another: FZD3, WNT7A [PMID 14734786].
- Found in complexes with one another: FZD3, WNT7B [PMID 14734786].
- Found in complexes with one another: FZD3, WNT8A [PMID 14734786].
- Found in complexes with one another: FZD3, WNT8B [PMID 14734786].
- Found in complexes with one another: FZD3, WNT9A [PMID 14734786].
- Found in complexes with one another: FZD3, WNT9B [PMID 14734786].
- Found in complexes with one another: FZD4, GNAI1, GNB3, GNGT2 [PMID 14734786].
- Found in complexes with one another: FZD4, GNAI2, GNB5 [PMID 14734786].
- Found in complexes with one another: AGT, FZD4 [PMID 14734786].
- Found in complexes with one another: AREG, FZD4 [PMID 14734786].
- Found in complexes with one another: AVP, FZD4 [PMID 14734786].
- Found in complexes with one another: BDNF, FZD4 [PMID 14734786].
- Found in complexes with one another: BMP10, FZD4 [PMID 14734786].
- Found in complexes with one another: BMP15, FZD4 [PMID 14734786].
- Found in complexes with one another: BMP2, FZD4 [PMID 14734786].
- Found in complexes with one another: BMP3, FZD4 [PMID 14734786].
- Found in complexes with one another: BMP4, FZD4 [PMID 14734786].
- Found in complexes with one another: BMP5, FZD4 [PMID 14734786].
- Found in complexes with one another: BMP6, FZD4 [PMID 14734786].
- Found in complexes with one another: BMP7, FZD4 [PMID 14734786].
- Found in complexes with one another: BMP8B, FZD4 [PMID 14734786].
- Found in complexes with one another: BTC, FZD4 [PMID 14734786].
- Found in complexes with one another: CALCA, FZD4 [PMID 14734786].
- Found in complexes with one another: CALCB, FZD4 [PMID 14734786].
- Found in complexes with one another: CCK, FZD4 [PMID 14734786].
- Found in complexes with one another: CD40LG, FZD4 [PMID 14734786].
- Found in complexes with one another: CD80, FZD4 [PMID 14734786].
- Found in complexes with one another: CD86, FZD4 [PMID 14734786].
- Found in complexes with one another: CGA, FZD4 [PMID 14734786].
- Found in complexes with one another: CRH, FZD4 [PMID 14734786].
- Found in complexes with one another: CSF2, FZD4 [PMID 14734786].
- Found in complexes with one another: CSF3, FZD4 [PMID 14734786].
- Found in complexes with one another: CXCL8, FZD4 [PMID 14734786].
- Found in complexes with one another: DBI, FZD4 [PMID 14734786].
- Found in complexes with one another: DHH, FZD4 [PMID 14734786].
- Found in complexes with one another: DLL1, FZD4 [PMID 14734786].
- Found in complexes with one another: DLL3, FZD4 [PMID 14734786].
- Found in complexes with one another: DLL4, FZD4 [PMID 14734786].
- Found in complexes with one another: EDN1, FZD4 [PMID 14734786].
- Found in complexes with one another: EDN2, FZD4 [PMID 14734786].
- Found in complexes with one another: EDN3, FZD4 [PMID 14734786].
- Found in complexes with one another: EGF, FZD4 [PMID 14734786].
- Found in complexes with one another: EPO, FZD4 [PMID 14734786].
- Found in complexes with one another: EREG, FZD4 [PMID 14734786].
- Found in complexes with one another: FASLG, FZD4 [PMID 14734786].
- Found in complexes with one another: FGF1, FZD4 [PMID 14734786].
- Found in complexes with one another: FGF10, FZD4 [PMID 14734786].
- Found in complexes with one another: FGF11, FZD4 [PMID 14734786].
- Found in complexes with one another: FGF13, FZD4 [PMID 14734786].
- Found in complexes with one another: FGF14, FZD4 [PMID 14734786].
- Found in complexes with one another: FGF16, FZD4 [PMID 14734786].
- Found in complexes with one another: FGF17, FZD4 [PMID 14734786].
- Found in complexes with one another: FGF18, FZD4 [PMID 14734786].
- Found in complexes with one another: FGF19, FZD4 [PMID 14734786].
- Found in complexes with one another: FGF2, FZD4 [PMID 14734786].
- Found in complexes with one another: FGF20, FZD4 [PMID 14734786].
- Found in complexes with one another: FGF21, FZD4 [PMID 14734786].
- Found in complexes with one another: FGF22, FZD4 [PMID 14734786].
- Found in complexes with one another: FGF23, FZD4 [PMID 14734786].
- Found in complexes with one another: FGF3, FZD4 [PMID 14734786].
- Found in complexes with one another: FGF4, FZD4 [PMID 14734786].
- Found in complexes with one another: FGF5, FZD4 [PMID 14734786].
- Found in complexes with one another: FGF6, FZD4 [PMID 14734786].
- Found in complexes with one another: FGF7, FZD4 [PMID 14734786].
- Found in complexes with one another: FGF8, FZD4 [PMID 14734786].
- Found in complexes with one another: FGF9, FZD4 [PMID 14734786].
- Found in complexes with one another: FSHB, FZD4 [PMID 14734786].
- Found in complexes with one another: FZD4, GAL [PMID 14734786].
- Found in complexes with one another: FZD4, GAST [PMID 14734786].
- Found in complexes with one another: FZD4, GCG [PMID 14734786].
- Found in complexes with one another: FZD4, GDF10 [PMID 14734786].
- Found in complexes with one another: FZD4, GDF11 [PMID 14734786].
- Found in complexes with one another: FZD4, GDF2 [PMID 14734786].
- Found in complexes with one another: FZD4, GDF3 [PMID 14734786].
- Found in complexes with one another: FZD4, GDF5 [PMID 14734786].
- Found in complexes with one another: FZD4, GDF6 [PMID 14734786].
- Found in complexes with one another: FZD4, GDF7 [PMID 14734786].
- Found in complexes with one another: FZD4, GDF9 [PMID 14734786].
- Found in complexes with one another: FZD4, GDNF [PMID 14734786].
- Found in complexes with one another: FZD4, GH1 [PMID 14734786].
- Found in complexes with one another: FZD4, GHRH [PMID 14734786].
- Found in complexes with one another: FZD4, GIP [PMID 14734786].
- Found in complexes with one another: FZD4, GNRH1 [PMID 14734786].
- Found in complexes with one another: FZD4, GRP [PMID 14734786].
- Found in complexes with one another: FZD4, HBEGF [PMID 14734786].
- Found in complexes with one another: FZD4, HGF [PMID 14734786].
- Found in complexes with one another: FZD4, IFNA1 [PMID 14734786].
- Found in complexes with one another: FZD4, IFNA10 [PMID 14734786].
- Found in complexes with one another: FZD4, IFNA13 [PMID 14734786].
- Found in complexes with one another: FZD4, IFNA14 [PMID 14734786].
- Found in complexes with one another: FZD4, IFNA16 [PMID 14734786].
- Found in complexes with one another: FZD4, IFNA17 [PMID 14734786].
- Found in complexes with one another: FZD4, IFNA2 [PMID 14734786].
- Found in complexes with one another: FZD4, IFNA21 [PMID 14734786].
- Found in complexes with one another: FZD4, IFNA4 [PMID 14734786].
- Found in complexes with one another: FZD4, IFNA5 [PMID 14734786].
- Found in complexes with one another: FZD4, IFNA6 [PMID 14734786].
- Found in complexes with one another: FZD4, IFNA7 [PMID 14734786].
- Found in complexes with one another: FZD4, IFNA8 [PMID 14734786].
- Found in complexes with one another: FZD4, IFNB1 [PMID 14734786].
- Found in complexes with one another: FZD4, IFNG [PMID 14734786].
- Found in complexes with one another: FZD4, IFNW1 [PMID 14734786].
- Found in complexes with one another: FZD4, IGF1 [PMID 14734786].
- Found in complexes with one another: FZD4, IGF2 [PMID 14734786].
- Found in complexes with one another: FZD4, IHH [PMID 14734786].
- Found in complexes with one another: FZD4, IL10 [PMID 14734786].
- Found in complexes with one another: FZD4, IL11 [PMID 14734786].
- Found in complexes with one another: FZD4, IL12A [PMID 14734786].
- Found in complexes with one another: FZD4, IL12B [PMID 14734786].
- Found in complexes with one another: FZD4, IL13 [PMID 14734786].
- Found in complexes with one another: FZD4, IL15 [PMID 14734786].
- Found in complexes with one another: FZD4, IL16 [PMID 14734786].
- Found in complexes with one another: FZD4, IL17A [PMID 14734786].
- Found in complexes with one another: FZD4, IL18 [PMID 14734786].
- Found in complexes with one another: FZD4, IL1A [PMID 14734786].
- Found in complexes with one another: FZD4, IL1B [PMID 14734786].